MAPK15 (Homo sapiens): relations recorded in Comparative Toxicogenomics Database

MAPK15 is affected by 17beta-estradiol [PMID 33047385]; Arsenic [PMID 33047385]; Copper [PMID 25167922]; N-methyl-4-phenylpyridinium [PMID 24810058]; Resveratrol [PMID 23557933]; acrylamide [PMID 32763439]; atrazine [PMID 22378314]; benzo[a]pyrene [PMID 27901495]; bis(2-ethylhexyl) phthalate [PMID 31163220]; bisphenol A [PMID 31601247]; capsaicin [PMID 36044967]; organoselenium compound [PMID 25167922]; valproic acid [PMID 29154799, 29501571].